pentan-3-one + NADP(+) = pent-1-en-3-one + NADPH + H(+)
Rhea reaction RHEA:66436

Left side:
- pentan-3-one: CHEBI:87755; formula C5H10O, charge 0; SMILES CCC(=O)CC
- NADP(+) [NADP(3−)]: CHEBI:58349; formula C21H25N7O17P3, charge -3; SMILES NC(=O)c1ccc[n+]([C@@H]2O[C@H](COP(=O)([O-])OP(=O)([O-])OC[C@H]3O[C@@H](n4cnc5c(N)ncnc54)[C@H](OP(=O)([O-])[O-])[C@@H]3O)[C@@H](O)[C@H]2O)c1
Right side:
- pent-1-en-3-one [1-penten-3-one]: CHEBI:89945; formula C5H8O, charge 0; SMILES C=CC(=O)CC
- NADPH [NADPH(4−)]: CHEBI:57783; formula C21H26N7O17P3, charge -4; SMILES NC(=O)C1=CN([C@@H]2O[C@H](COP(=O)([O-])OP(=O)([O-])OC[C@H]3O[C@@H](n4cnc5c(N)ncnc54)[C@H](OP(=O)([O-])[O-])[C@@H]3O)[C@@H](O)[C@H]2O)C=CC1
- H(+) [hydron]: CHEBI:15378; formula H, charge 1; SMILES [H+]
Reaction SMILES (left to right): CCC(=O)CC.NC(=O)C1=CC=C[N+]([C@@H]2O[C@H](COP(=O)([O-])OP(=O)([O-])OC[C@H]3O[C@@H](N4C=NC5=C4N=CN=C5N)[C@H](OP(=O)([O-])[O-])[C@@H]3O)[C@@H](O)[C@H]2O)=C1>>C=CC(=O)CC.NC(=O)C1=CN([C@@H]2O[C@H](COP(=O)([O-])OP(=O)([O-])OC[C@H]3O[C@@H](N4C=NC5=C4N=CN=C5N)[C@H](OP(=O)([O-])[O-])[C@@H]3O)[C@@H](O)[C@H]2O)C=CC1.[H+]
Status: approved, chemically balanced.
Cross-references: MetaCyc RXN-12295

Enzymes curated in Swiss-Prot (2 proteins, 2 organisms):
- Arabidopsis thaliana (Mouse-ear cress): AOR, NADPH-dependent alkenal/one oxidoreductase, chloroplastic (Q9ZUC1; physiological direction right-to-left; experimental; PMID:21169366)
- Cucumis sativus (Cucumber): ChlAOR, NADPH-dependent alkenal/one oxidoreductase, chloroplastic (A0A0A0KTQ0; physiological direction right-to-left; experimental; PMID:21169366)

Literature: PMID:18629490, PMID:21169366
